Compound: Vomitoxin
KEGG compound C09747
Also called: Deoxynivalenol; DON

[Properties]
Formula: C15H20O6
Exact mass: 296.126
Mol weight: 296.3157

[Classification]
Lipids > PR  Prenol lipids > PR01 Isoprenoids > PR0103 C15 isoprenoids (sesquiterpenes) > PR010318 Trichothecane sesquiterpenoids
Natural toxins > Fungal toxins > Mycotoxins > Trichothecenes

[Cross-references]
CAS: 51481-10-8
PubChem: 11935
ChEBI: 10022
LIPIDMAPS: LMPR0103180002
KNApSAcK: C00003201
3DMET: B03246
NIKKAJI: J3.819I
